Reaction class: C1y-C1z:*-O1a:C1x+C1y+C1z-C1x+C1y+C1z
KEGG reaction class RC02691 (atom-type changes at the reaction centre, the different atoms and the matched atoms)

[Substrate-product pairs]
9alpha-Hydroxyandrosta-1,4-diene-3,17-dione / Androsta-1,4-diene-3,17-dione

[Reactions]
Androsta-1,4-diene-3,17-dione + 2 Reduced ferredoxin + 2 H+ + Oxygen <=> 9alpha-Hydroxyandrosta-1,4-diene-3,17-dione + 2 Oxidized ferredoxin + H2O (R09860)

[Pathways]
Steroid degradation (rn00984)
Metabolic pathways (rn01100)
Microbial metabolism in diverse environments (rn01120)

[Orthologs]
3-ketosteroid 9alpha-monooxygenase subunit A [EC:1.14.15.30] (K15982)
3-ketosteroid 9alpha-monooxygenase subunit B [EC:1.14.15.30] (K15983)
